N-(1,3-dimethylbutyl)-N'-phenyl-p-phenylenediamine quinone (part 1 of 8)
Mus musculus, Comparative Toxicogenomics Database, MeSH C000729973

N-(1,3-dimethylbutyl)-N'-phenyl-p-phenylenediamine quinone results in increased expression of protein:
- Acot13, Aldh1a2, Aldh1b1, Ckmt2, Creld1, Ctdspl2, Dmap1, Eef1a2, Fadd, Gse1, Il10, Il16, Il6st, Mamdc2, Nfic, Plaat3, Rdh7, Son, Srl, Tnpo2, Tom1, Ubfd1 (PMID 38412880)
- Il1b, Tnf (PMID 38325485)
- Il22, Il6 (PMID 36716866)

N-(1,3-dimethylbutyl)-N'-phenyl-p-phenylenediamine quinone results in decreased expression of protein:
- Ado, Dcph1, Cdk17, Dnttip2, Gnpda2, Nelfe, Ptpra, Rnf20, Rpl7l1, Rps26, St3gal6, Strip1, Tmem33, Ttyh3, Vti1a (PMID 38412880)
- Ocln, Tjp1 (PMID 38325485)

N-(1,3-dimethylbutyl)-N'-phenyl-p-phenylenediamine quinone results in increased expression of mRNA:
- Cyp2a5, Cyp2c29, Defb1, Gadd45b, Il22, Nod1, Pdk4, Tnf (PMID 36716866)
- Fadd, Il16, Il6st, Ripk1, Smad2 (PMID 38412880)

N-(1,3-dimethylbutyl)-N'-phenyl-p-phenylenediamine quinone results in decreased expression of mRNA:
- Acly, Dgat1, Dgat2, Gpam, Ppp1r10, Scd1 (PMID 36716866)

Interactions in context:
- [N-(1,3-dimethylbutyl)-N'-phenyl-1,4-phenylenediamine results in increased abundance of N-(1,3-dimethylbutyl)-N'-phenyl-p-phenylenediamine quinone] which results in increased expression of AARS2 mRNA (PMID 38574660)
- [N-(1,3-dimethylbutyl)-N'-phenyl-1,4-phenylenediamine results in increased abundance of N-(1,3-dimethylbutyl)-N'-phenyl-p-phenylenediamine quinone] which results in decreased expression of ABAT mRNA (PMID 38574660)
- [N-(1,3-dimethylbutyl)-N'-phenyl-1,4-phenylenediamine results in increased abundance of N-(1,3-dimethylbutyl)-N'-phenyl-p-phenylenediamine quinone] which results in decreased expression of ABCA1 mRNA (PMID 38574660)
- [N-(1,3-dimethylbutyl)-N'-phenyl-1,4-phenylenediamine results in increased abundance of N-(1,3-dimethylbutyl)-N'-phenyl-p-phenylenediamine quinone] which results in decreased expression of ABCA9 mRNA (PMID 38574660)
- [N-(1,3-dimethylbutyl)-N'-phenyl-1,4-phenylenediamine results in increased abundance of N-(1,3-dimethylbutyl)-N'-phenyl-p-phenylenediamine quinone] which results in decreased expression of ABCC1 mRNA (PMID 38574660)
- [N-(1,3-dimethylbutyl)-N'-phenyl-1,4-phenylenediamine results in increased abundance of N-(1,3-dimethylbutyl)-N'-phenyl-p-phenylenediamine quinone] which results in increased expression of ABCC3 mRNA (PMID 38574660)
- [N-(1,3-dimethylbutyl)-N'-phenyl-1,4-phenylenediamine results in increased abundance of N-(1,3-dimethylbutyl)-N'-phenyl-p-phenylenediamine quinone] which results in decreased expression of ABCC5 mRNA (PMID 38574660)
- [N-(1,3-dimethylbutyl)-N'-phenyl-1,4-phenylenediamine results in increased abundance of N-(1,3-dimethylbutyl)-N'-phenyl-p-phenylenediamine quinone] which results in decreased expression of ABCC8 mRNA (PMID 38574660)
- [N-(1,3-dimethylbutyl)-N'-phenyl-1,4-phenylenediamine results in increased abundance of N-(1,3-dimethylbutyl)-N'-phenyl-p-phenylenediamine quinone] which results in increased expression of ABHD16B mRNA (PMID 38574660)
- [N-(1,3-dimethylbutyl)-N'-phenyl-1,4-phenylenediamine results in increased abundance of N-(1,3-dimethylbutyl)-N'-phenyl-p-phenylenediamine quinone] which results in increased expression of ABHD17A mRNA (PMID 38574660)
- [N-(1,3-dimethylbutyl)-N'-phenyl-1,4-phenylenediamine results in increased abundance of N-(1,3-dimethylbutyl)-N'-phenyl-p-phenylenediamine quinone] which results in increased expression of ABHD8 mRNA (PMID 38574660)
- [N-(1,3-dimethylbutyl)-N'-phenyl-1,4-phenylenediamine results in increased abundance of N-(1,3-dimethylbutyl)-N'-phenyl-p-phenylenediamine quinone] which results in decreased expression of ABI1 mRNA (PMID 38574660)
- [N-(1,3-dimethylbutyl)-N'-phenyl-1,4-phenylenediamine results in increased abundance of N-(1,3-dimethylbutyl)-N'-phenyl-p-phenylenediamine quinone] which results in decreased expression of ABL2 mRNA (PMID 38574660)
- [N-(1,3-dimethylbutyl)-N'-phenyl-1,4-phenylenediamine results in increased abundance of N-(1,3-dimethylbutyl)-N'-phenyl-p-phenylenediamine quinone] which results in decreased expression of ACADL mRNA (PMID 38574660)
- [N-(1,3-dimethylbutyl)-N'-phenyl-1,4-phenylenediamine results in increased abundance of N-(1,3-dimethylbutyl)-N'-phenyl-p-phenylenediamine quinone] which results in increased expression of ACER2 mRNA (PMID 38574660)
- [N-(1,3-dimethylbutyl)-N'-phenyl-1,4-phenylenediamine results in increased abundance of N-(1,3-dimethylbutyl)-N'-phenyl-p-phenylenediamine quinone] which results in decreased expression of ACO1 mRNA (PMID 38574660)
- [N-(1,3-dimethylbutyl)-N'-phenyl-1,4-phenylenediamine results in increased abundance of N-(1,3-dimethylbutyl)-N'-phenyl-p-phenylenediamine quinone] which results in decreased expression of ACSS1 mRNA (PMID 38574660)
- [N-(1,3-dimethylbutyl)-N'-phenyl-1,4-phenylenediamine results in increased abundance of N-(1,3-dimethylbutyl)-N'-phenyl-p-phenylenediamine quinone] which results in increased expression of ACTL7A mRNA (PMID 38574660)
- [N-(1,3-dimethylbutyl)-N'-phenyl-1,4-phenylenediamine results in increased abundance of N-(1,3-dimethylbutyl)-N'-phenyl-p-phenylenediamine quinone] which results in decreased expression of ACTR3 mRNA (PMID 38574660)
- [N-(1,3-dimethylbutyl)-N'-phenyl-1,4-phenylenediamine results in increased abundance of N-(1,3-dimethylbutyl)-N'-phenyl-p-phenylenediamine quinone] which results in increased expression of ACTRT2 mRNA (PMID 38574660)
- [N-(1,3-dimethylbutyl)-N'-phenyl-1,4-phenylenediamine results in increased abundance of N-(1,3-dimethylbutyl)-N'-phenyl-p-phenylenediamine quinone] which results in increased expression of ADAM1A mRNA (PMID 38574660)
- [N-(1,3-dimethylbutyl)-N'-phenyl-1,4-phenylenediamine results in increased abundance of N-(1,3-dimethylbutyl)-N'-phenyl-p-phenylenediamine quinone] which results in decreased expression of ADAMTS5 mRNA (PMID 38574660)
- [N-(1,3-dimethylbutyl)-N'-phenyl-1,4-phenylenediamine results in increased abundance of N-(1,3-dimethylbutyl)-N'-phenyl-p-phenylenediamine quinone] which results in decreased expression of ADD1 mRNA (PMID 38574660)
- [N-(1,3-dimethylbutyl)-N'-phenyl-1,4-phenylenediamine results in increased abundance of N-(1,3-dimethylbutyl)-N'-phenyl-p-phenylenediamine quinone] which results in increased expression of ADGRA2 mRNA (PMID 38574660)
- [N-(1,3-dimethylbutyl)-N'-phenyl-1,4-phenylenediamine results in increased abundance of N-(1,3-dimethylbutyl)-N'-phenyl-p-phenylenediamine quinone] which results in decreased expression of ADGRA3 mRNA (PMID 38574660)
- [N-(1,3-dimethylbutyl)-N'-phenyl-1,4-phenylenediamine results in increased abundance of N-(1,3-dimethylbutyl)-N'-phenyl-p-phenylenediamine quinone] which results in decreased expression of ADGRE5 mRNA (PMID 38574660)
- [N-(1,3-dimethylbutyl)-N'-phenyl-1,4-phenylenediamine results in increased abundance of N-(1,3-dimethylbutyl)-N'-phenyl-p-phenylenediamine quinone] which results in increased expression of ADIPOQ mRNA (PMID 38574660)
- [N-(1,3-dimethylbutyl)-N'-phenyl-1,4-phenylenediamine results in increased abundance of N-(1,3-dimethylbutyl)-N'-phenyl-p-phenylenediamine quinone] which results in increased expression of ADISSP mRNA (PMID 38574660)
- [N-(1,3-dimethylbutyl)-N'-phenyl-1,4-phenylenediamine results in increased abundance of N-(1,3-dimethylbutyl)-N'-phenyl-p-phenylenediamine quinone] which results in decreased expression of ADK mRNA (PMID 38574660)
- [N-(1,3-dimethylbutyl)-N'-phenyl-1,4-phenylenediamine results in increased abundance of N-(1,3-dimethylbutyl)-N'-phenyl-p-phenylenediamine quinone] which results in decreased expression of AGL mRNA (PMID 38574660)
- [N-(1,3-dimethylbutyl)-N'-phenyl-1,4-phenylenediamine results in increased abundance of N-(1,3-dimethylbutyl)-N'-phenyl-p-phenylenediamine quinone] which results in decreased expression of AGPAT4 mRNA (PMID 38574660)
- [N-(1,3-dimethylbutyl)-N'-phenyl-1,4-phenylenediamine results in increased abundance of N-(1,3-dimethylbutyl)-N'-phenyl-p-phenylenediamine quinone] which results in decreased expression of AGPS mRNA (PMID 38574660)
- [N-(1,3-dimethylbutyl)-N'-phenyl-1,4-phenylenediamine results in increased abundance of N-(1,3-dimethylbutyl)-N'-phenyl-p-phenylenediamine quinone] which results in increased expression of AIF1 mRNA (PMID 38574660)
- [N-(1,3-dimethylbutyl)-N'-phenyl-1,4-phenylenediamine results in increased abundance of N-(1,3-dimethylbutyl)-N'-phenyl-p-phenylenediamine quinone] which results in increased expression of AK1 mRNA (PMID 38574660)
- [N-(1,3-dimethylbutyl)-N'-phenyl-1,4-phenylenediamine results in increased abundance of N-(1,3-dimethylbutyl)-N'-phenyl-p-phenylenediamine quinone] which results in increased expression of AKAP1 mRNA (PMID 38574660)
- [N-(1,3-dimethylbutyl)-N'-phenyl-1,4-phenylenediamine results in increased abundance of N-(1,3-dimethylbutyl)-N'-phenyl-p-phenylenediamine quinone] which results in increased expression of AKNAOS mRNA (PMID 38574660)
- [N-(1,3-dimethylbutyl)-N'-phenyl-1,4-phenylenediamine results in increased abundance of N-(1,3-dimethylbutyl)-N'-phenyl-p-phenylenediamine quinone] which results in decreased expression of AKR1C13 mRNA (PMID 38574660)
- [N-(1,3-dimethylbutyl)-N'-phenyl-1,4-phenylenediamine results in increased abundance of N-(1,3-dimethylbutyl)-N'-phenyl-p-phenylenediamine quinone] which results in decreased expression of AKR1C14 mRNA (PMID 38574660)
- [N-(1,3-dimethylbutyl)-N'-phenyl-1,4-phenylenediamine results in increased abundance of N-(1,3-dimethylbutyl)-N'-phenyl-p-phenylenediamine quinone] which results in decreased expression of AKR1CL mRNA (PMID 38574660)
- [N-(1,3-dimethylbutyl)-N'-phenyl-1,4-phenylenediamine results in increased abundance of N-(1,3-dimethylbutyl)-N'-phenyl-p-phenylenediamine quinone] which results in increased expression of ALAS1 mRNA (PMID 38574660)
- [N-(1,3-dimethylbutyl)-N'-phenyl-1,4-phenylenediamine results in increased abundance of N-(1,3-dimethylbutyl)-N'-phenyl-p-phenylenediamine quinone] which results in decreased expression of ALDH1A1 mRNA (PMID 38574660)
- [N-(1,3-dimethylbutyl)-N'-phenyl-1,4-phenylenediamine results in increased abundance of N-(1,3-dimethylbutyl)-N'-phenyl-p-phenylenediamine quinone] which results in decreased expression of ALDH1A7 mRNA (PMID 38574660)
- [N-(1,3-dimethylbutyl)-N'-phenyl-1,4-phenylenediamine results in increased abundance of N-(1,3-dimethylbutyl)-N'-phenyl-p-phenylenediamine quinone] which results in increased expression of ALDH3B1 mRNA (PMID 38574660)
- [N-(1,3-dimethylbutyl)-N'-phenyl-1,4-phenylenediamine results in increased abundance of N-(1,3-dimethylbutyl)-N'-phenyl-p-phenylenediamine quinone] which results in increased expression of ALDH3B2 mRNA (PMID 38574660)
- [N-(1,3-dimethylbutyl)-N'-phenyl-1,4-phenylenediamine results in increased abundance of N-(1,3-dimethylbutyl)-N'-phenyl-p-phenylenediamine quinone] which results in increased expression of ALDH3B3 mRNA (PMID 38574660)
- [N-(1,3-dimethylbutyl)-N'-phenyl-1,4-phenylenediamine results in increased abundance of N-(1,3-dimethylbutyl)-N'-phenyl-p-phenylenediamine quinone] which results in decreased expression of ALDH6A1 mRNA (PMID 38574660)
- [N-(1,3-dimethylbutyl)-N'-phenyl-1,4-phenylenediamine results in increased abundance of N-(1,3-dimethylbutyl)-N'-phenyl-p-phenylenediamine quinone] which results in decreased expression of ALG10B mRNA (PMID 38574660)
- [N-(1,3-dimethylbutyl)-N'-phenyl-1,4-phenylenediamine results in increased abundance of N-(1,3-dimethylbutyl)-N'-phenyl-p-phenylenediamine quinone] which results in increased expression of ALKBH4 mRNA (PMID 38574660)
- [N-(1,3-dimethylbutyl)-N'-phenyl-1,4-phenylenediamine results in increased abundance of N-(1,3-dimethylbutyl)-N'-phenyl-p-phenylenediamine quinone] which results in decreased expression of AMD1 mRNA (PMID 38574660)
- [N-(1,3-dimethylbutyl)-N'-phenyl-1,4-phenylenediamine results in increased abundance of N-(1,3-dimethylbutyl)-N'-phenyl-p-phenylenediamine quinone] which results in increased expression of AMDHD2 mRNA (PMID 38574660)
- [N-(1,3-dimethylbutyl)-N'-phenyl-1,4-phenylenediamine results in increased abundance of N-(1,3-dimethylbutyl)-N'-phenyl-p-phenylenediamine quinone] which results in decreased expression of AMMECR1 mRNA (PMID 38574660)
- [N-(1,3-dimethylbutyl)-N'-phenyl-1,4-phenylenediamine results in increased abundance of N-(1,3-dimethylbutyl)-N'-phenyl-p-phenylenediamine quinone] which results in decreased expression of ANAPC4 mRNA (PMID 38574660)
- [N-(1,3-dimethylbutyl)-N'-phenyl-1,4-phenylenediamine results in increased abundance of N-(1,3-dimethylbutyl)-N'-phenyl-p-phenylenediamine quinone] which results in decreased expression of ANGEL2 mRNA (PMID 38574660)
- [N-(1,3-dimethylbutyl)-N'-phenyl-1,4-phenylenediamine results in increased abundance of N-(1,3-dimethylbutyl)-N'-phenyl-p-phenylenediamine quinone] which results in decreased expression of ANK mRNA (PMID 38574660)
- [N-(1,3-dimethylbutyl)-N'-phenyl-1,4-phenylenediamine results in increased abundance of N-(1,3-dimethylbutyl)-N'-phenyl-p-phenylenediamine quinone] which results in increased expression of ANKRD54 mRNA (PMID 38574660)
- [N-(1,3-dimethylbutyl)-N'-phenyl-1,4-phenylenediamine results in increased abundance of N-(1,3-dimethylbutyl)-N'-phenyl-p-phenylenediamine quinone] which results in increased expression of ANKRD60 mRNA (PMID 38574660)
- [N-(1,3-dimethylbutyl)-N'-phenyl-1,4-phenylenediamine results in increased abundance of N-(1,3-dimethylbutyl)-N'-phenyl-p-phenylenediamine quinone] which results in decreased expression of ANO1 mRNA (PMID 38574660)
- [N-(1,3-dimethylbutyl)-N'-phenyl-1,4-phenylenediamine results in increased abundance of N-(1,3-dimethylbutyl)-N'-phenyl-p-phenylenediamine quinone] which results in decreased expression of AOX1 mRNA (PMID 38574660)
- [N-(1,3-dimethylbutyl)-N'-phenyl-1,4-phenylenediamine results in increased abundance of N-(1,3-dimethylbutyl)-N'-phenyl-p-phenylenediamine quinone] which results in decreased expression of AP3M1 mRNA (PMID 38574660)
- [N-(1,3-dimethylbutyl)-N'-phenyl-1,4-phenylenediamine results in increased abundance of N-(1,3-dimethylbutyl)-N'-phenyl-p-phenylenediamine quinone] which results in decreased expression of AP4E1 mRNA (PMID 38574660)
- [N-(1,3-dimethylbutyl)-N'-phenyl-1,4-phenylenediamine results in increased abundance of N-(1,3-dimethylbutyl)-N'-phenyl-p-phenylenediamine quinone] which results in increased expression of APBA3 mRNA (PMID 38574660)
- [N-(1,3-dimethylbutyl)-N'-phenyl-1,4-phenylenediamine results in increased abundance of N-(1,3-dimethylbutyl)-N'-phenyl-p-phenylenediamine quinone] which results in decreased expression of APC mRNA (PMID 38574660)
- [N-(1,3-dimethylbutyl)-N'-phenyl-1,4-phenylenediamine results in increased abundance of N-(1,3-dimethylbutyl)-N'-phenyl-p-phenylenediamine quinone] which results in decreased expression of APCDD1 mRNA (PMID 38574660)
- [N-(1,3-dimethylbutyl)-N'-phenyl-1,4-phenylenediamine results in increased abundance of N-(1,3-dimethylbutyl)-N'-phenyl-p-phenylenediamine quinone] which results in increased expression of APOH mRNA (PMID 38574660)
- [N-(1,3-dimethylbutyl)-N'-phenyl-1,4-phenylenediamine results in increased abundance of N-(1,3-dimethylbutyl)-N'-phenyl-p-phenylenediamine quinone] which results in decreased expression of APPL1 mRNA (PMID 38574660)
- [N-(1,3-dimethylbutyl)-N'-phenyl-1,4-phenylenediamine results in increased abundance of N-(1,3-dimethylbutyl)-N'-phenyl-p-phenylenediamine quinone] which results in decreased expression of APPL2 mRNA (PMID 38574660)
- [N-(1,3-dimethylbutyl)-N'-phenyl-1,4-phenylenediamine results in increased abundance of N-(1,3-dimethylbutyl)-N'-phenyl-p-phenylenediamine quinone] which results in increased expression of APRT mRNA (PMID 38574660)
- [N-(1,3-dimethylbutyl)-N'-phenyl-1,4-phenylenediamine results in increased abundance of N-(1,3-dimethylbutyl)-N'-phenyl-p-phenylenediamine quinone] which results in decreased expression of AQP8 mRNA (PMID 38574660)
- [N-(1,3-dimethylbutyl)-N'-phenyl-1,4-phenylenediamine results in increased abundance of N-(1,3-dimethylbutyl)-N'-phenyl-p-phenylenediamine quinone] which results in increased expression of ARC mRNA (PMID 38574660)
- [N-(1,3-dimethylbutyl)-N'-phenyl-1,4-phenylenediamine results in increased abundance of N-(1,3-dimethylbutyl)-N'-phenyl-p-phenylenediamine quinone] which results in decreased expression of ARHGAP21 mRNA (PMID 38574660)
- [N-(1,3-dimethylbutyl)-N'-phenyl-1,4-phenylenediamine results in increased abundance of N-(1,3-dimethylbutyl)-N'-phenyl-p-phenylenediamine quinone] which results in decreased expression of ARHGAP31 mRNA (PMID 38574660)
- [N-(1,3-dimethylbutyl)-N'-phenyl-1,4-phenylenediamine results in increased abundance of N-(1,3-dimethylbutyl)-N'-phenyl-p-phenylenediamine quinone] which results in decreased expression of ARHGAP32 mRNA (PMID 38574660)
- [N-(1,3-dimethylbutyl)-N'-phenyl-1,4-phenylenediamine results in increased abundance of N-(1,3-dimethylbutyl)-N'-phenyl-p-phenylenediamine quinone] which results in increased expression of ARHGAP33OS mRNA (PMID 38574660)
- [N-(1,3-dimethylbutyl)-N'-phenyl-1,4-phenylenediamine results in increased abundance of N-(1,3-dimethylbutyl)-N'-phenyl-p-phenylenediamine quinone] which results in increased expression of ARHGEF10L mRNA (PMID 38574660)
- [N-(1,3-dimethylbutyl)-N'-phenyl-1,4-phenylenediamine results in increased abundance of N-(1,3-dimethylbutyl)-N'-phenyl-p-phenylenediamine quinone] which results in decreased expression of ARL15 mRNA (PMID 38574660)
- [N-(1,3-dimethylbutyl)-N'-phenyl-1,4-phenylenediamine results in increased abundance of N-(1,3-dimethylbutyl)-N'-phenyl-p-phenylenediamine quinone] which results in decreased expression of ARL5A mRNA (PMID 38574660)
- [N-(1,3-dimethylbutyl)-N'-phenyl-1,4-phenylenediamine results in increased abundance of N-(1,3-dimethylbutyl)-N'-phenyl-p-phenylenediamine quinone] which results in increased expression of ARL9 mRNA (PMID 38574660)
- [N-(1,3-dimethylbutyl)-N'-phenyl-1,4-phenylenediamine results in increased abundance of N-(1,3-dimethylbutyl)-N'-phenyl-p-phenylenediamine quinone] which results in increased expression of ARMC12 mRNA (PMID 38574660)
- [N-(1,3-dimethylbutyl)-N'-phenyl-1,4-phenylenediamine results in increased abundance of N-(1,3-dimethylbutyl)-N'-phenyl-p-phenylenediamine quinone] which results in decreased expression of ARX mRNA (PMID 38574660)
- [N-(1,3-dimethylbutyl)-N'-phenyl-1,4-phenylenediamine results in increased abundance of N-(1,3-dimethylbutyl)-N'-phenyl-p-phenylenediamine quinone] which results in decreased expression of ASAH2 mRNA (PMID 38574660)
- [N-(1,3-dimethylbutyl)-N'-phenyl-1,4-phenylenediamine results in increased abundance of N-(1,3-dimethylbutyl)-N'-phenyl-p-phenylenediamine quinone] which results in decreased expression of ASAH2 protein (PMID 38574660)
- [N-(1,3-dimethylbutyl)-N'-phenyl-1,4-phenylenediamine results in increased abundance of N-(1,3-dimethylbutyl)-N'-phenyl-p-phenylenediamine quinone] which results in increased expression of ASB1 mRNA (PMID 38574660)
- [N-(1,3-dimethylbutyl)-N'-phenyl-1,4-phenylenediamine results in increased abundance of N-(1,3-dimethylbutyl)-N'-phenyl-p-phenylenediamine quinone] which results in increased expression of ASB4 mRNA (PMID 38574660)
- [N-(1,3-dimethylbutyl)-N'-phenyl-1,4-phenylenediamine results in increased abundance of N-(1,3-dimethylbutyl)-N'-phenyl-p-phenylenediamine quinone] which results in increased expression of ASB8 mRNA (PMID 38574660)
- [N-(1,3-dimethylbutyl)-N'-phenyl-1,4-phenylenediamine results in increased abundance of N-(1,3-dimethylbutyl)-N'-phenyl-p-phenylenediamine quinone] which results in increased expression of ASB9 mRNA (PMID 38574660)
- [N-(1,3-dimethylbutyl)-N'-phenyl-1,4-phenylenediamine results in increased abundance of N-(1,3-dimethylbutyl)-N'-phenyl-p-phenylenediamine quinone] which results in decreased expression of ASPM mRNA (PMID 38574660)
- [N-(1,3-dimethylbutyl)-N'-phenyl-1,4-phenylenediamine results in increased abundance of N-(1,3-dimethylbutyl)-N'-phenyl-p-phenylenediamine quinone] which results in decreased expression of ATAD2 mRNA (PMID 38574660)
- [N-(1,3-dimethylbutyl)-N'-phenyl-1,4-phenylenediamine results in increased abundance of N-(1,3-dimethylbutyl)-N'-phenyl-p-phenylenediamine quinone] which results in decreased expression of ATM mRNA (PMID 38574660)
- [N-(1,3-dimethylbutyl)-N'-phenyl-1,4-phenylenediamine results in increased abundance of N-(1,3-dimethylbutyl)-N'-phenyl-p-phenylenediamine quinone] which results in decreased expression of ATP1A2 mRNA (PMID 38574660)
- [N-(1,3-dimethylbutyl)-N'-phenyl-1,4-phenylenediamine results in increased abundance of N-(1,3-dimethylbutyl)-N'-phenyl-p-phenylenediamine quinone] which results in decreased expression of ATP1B1 mRNA (PMID 38574660)
- [N-(1,3-dimethylbutyl)-N'-phenyl-1,4-phenylenediamine results in increased abundance of N-(1,3-dimethylbutyl)-N'-phenyl-p-phenylenediamine quinone] which results in decreased expression of ATP2B1 mRNA (PMID 38574660)
- [N-(1,3-dimethylbutyl)-N'-phenyl-1,4-phenylenediamine results in increased abundance of N-(1,3-dimethylbutyl)-N'-phenyl-p-phenylenediamine quinone] which results in decreased expression of ATP2B3 mRNA (PMID 38574660)
- [N-(1,3-dimethylbutyl)-N'-phenyl-1,4-phenylenediamine results in increased abundance of N-(1,3-dimethylbutyl)-N'-phenyl-p-phenylenediamine quinone] which results in decreased expression of ATP6 mRNA (PMID 38574660)
- [N-(1,3-dimethylbutyl)-N'-phenyl-1,4-phenylenediamine results in increased abundance of N-(1,3-dimethylbutyl)-N'-phenyl-p-phenylenediamine quinone] which results in decreased expression of ATP6V0C-PS2 mRNA (PMID 38574660)
- [N-(1,3-dimethylbutyl)-N'-phenyl-1,4-phenylenediamine results in increased abundance of N-(1,3-dimethylbutyl)-N'-phenyl-p-phenylenediamine quinone] which results in decreased expression of ATP7A mRNA (PMID 38574660)
- [N-(1,3-dimethylbutyl)-N'-phenyl-1,4-phenylenediamine results in increased abundance of N-(1,3-dimethylbutyl)-N'-phenyl-p-phenylenediamine quinone] which results in increased expression of ATP9A mRNA (PMID 38574660)
- [N-(1,3-dimethylbutyl)-N'-phenyl-1,4-phenylenediamine results in increased abundance of N-(1,3-dimethylbutyl)-N'-phenyl-p-phenylenediamine quinone] which results in decreased expression of ATRN mRNA (PMID 38574660)
- [N-(1,3-dimethylbutyl)-N'-phenyl-1,4-phenylenediamine results in increased abundance of N-(1,3-dimethylbutyl)-N'-phenyl-p-phenylenediamine quinone] which results in decreased expression of AVL9 mRNA (PMID 38574660)
- [N-(1,3-dimethylbutyl)-N'-phenyl-1,4-phenylenediamine results in increased abundance of N-(1,3-dimethylbutyl)-N'-phenyl-p-phenylenediamine quinone] which results in increased expression of AY358078 mRNA (PMID 38574660)
- [N-(1,3-dimethylbutyl)-N'-phenyl-1,4-phenylenediamine results in increased abundance of N-(1,3-dimethylbutyl)-N'-phenyl-p-phenylenediamine quinone] which results in increased expression of AZIN2 mRNA (PMID 38574660)
- [N-(1,3-dimethylbutyl)-N'-phenyl-1,4-phenylenediamine results in increased abundance of N-(1,3-dimethylbutyl)-N'-phenyl-p-phenylenediamine quinone] which results in increased expression of B3GALT4 mRNA (PMID 38574660)
- [N-(1,3-dimethylbutyl)-N'-phenyl-1,4-phenylenediamine results in increased abundance of N-(1,3-dimethylbutyl)-N'-phenyl-p-phenylenediamine quinone] which results in decreased expression of BASP1 mRNA (PMID 38574660)
- [N-(1,3-dimethylbutyl)-N'-phenyl-1,4-phenylenediamine results in increased abundance of N-(1,3-dimethylbutyl)-N'-phenyl-p-phenylenediamine quinone] which results in increased expression of BCAS1 mRNA (PMID 38574660)
- [N-(1,3-dimethylbutyl)-N'-phenyl-1,4-phenylenediamine results in increased abundance of N-(1,3-dimethylbutyl)-N'-phenyl-p-phenylenediamine quinone] which results in decreased expression of BCLAF3 mRNA (PMID 38574660)
- [N-(1,3-dimethylbutyl)-N'-phenyl-1,4-phenylenediamine results in increased abundance of N-(1,3-dimethylbutyl)-N'-phenyl-p-phenylenediamine quinone] which results in decreased expression of BDP1 mRNA (PMID 38574660)
- [N-(1,3-dimethylbutyl)-N'-phenyl-1,4-phenylenediamine results in increased abundance of N-(1,3-dimethylbutyl)-N'-phenyl-p-phenylenediamine quinone] which results in decreased expression of BEND4 mRNA (PMID 38574660)
- [N-(1,3-dimethylbutyl)-N'-phenyl-1,4-phenylenediamine results in increased abundance of N-(1,3-dimethylbutyl)-N'-phenyl-p-phenylenediamine quinone] which results in decreased expression of BHLHB9 mRNA (PMID 38574660)
- [N-(1,3-dimethylbutyl)-N'-phenyl-1,4-phenylenediamine results in increased abundance of N-(1,3-dimethylbutyl)-N'-phenyl-p-phenylenediamine quinone] which results in decreased expression of BHMT mRNA (PMID 38574660)
- [N-(1,3-dimethylbutyl)-N'-phenyl-1,4-phenylenediamine results in increased abundance of N-(1,3-dimethylbutyl)-N'-phenyl-p-phenylenediamine quinone] which results in decreased expression of BLTP1 mRNA (PMID 38574660)
- [N-(1,3-dimethylbutyl)-N'-phenyl-1,4-phenylenediamine results in increased abundance of N-(1,3-dimethylbutyl)-N'-phenyl-p-phenylenediamine quinone] which results in decreased expression of BMPR1A mRNA (PMID 38574660)
- [N-(1,3-dimethylbutyl)-N'-phenyl-1,4-phenylenediamine results in increased abundance of N-(1,3-dimethylbutyl)-N'-phenyl-p-phenylenediamine quinone] which results in decreased expression of BMPR2 mRNA (PMID 38574660)
- [N-(1,3-dimethylbutyl)-N'-phenyl-1,4-phenylenediamine results in increased abundance of N-(1,3-dimethylbutyl)-N'-phenyl-p-phenylenediamine quinone] which results in increased expression of BOLA1 mRNA (PMID 38574660)
- [N-(1,3-dimethylbutyl)-N'-phenyl-1,4-phenylenediamine results in increased abundance of N-(1,3-dimethylbutyl)-N'-phenyl-p-phenylenediamine quinone] which results in increased expression of BORCS8 mRNA (PMID 38574660)
- [N-(1,3-dimethylbutyl)-N'-phenyl-1,4-phenylenediamine results in increased abundance of N-(1,3-dimethylbutyl)-N'-phenyl-p-phenylenediamine quinone] which results in increased expression of BPIFA3 mRNA (PMID 38574660)
- [N-(1,3-dimethylbutyl)-N'-phenyl-1,4-phenylenediamine results in increased abundance of N-(1,3-dimethylbutyl)-N'-phenyl-p-phenylenediamine quinone] which results in decreased expression of BRIP1OS mRNA (PMID 38574660)
- [N-(1,3-dimethylbutyl)-N'-phenyl-1,4-phenylenediamine results in increased abundance of N-(1,3-dimethylbutyl)-N'-phenyl-p-phenylenediamine quinone] which results in increased expression of BRME1 mRNA (PMID 38574660)
- [N-(1,3-dimethylbutyl)-N'-phenyl-1,4-phenylenediamine results in increased abundance of N-(1,3-dimethylbutyl)-N'-phenyl-p-phenylenediamine quinone] which results in decreased expression of BTBD18 mRNA (PMID 38574660)
- [N-(1,3-dimethylbutyl)-N'-phenyl-1,4-phenylenediamine results in increased abundance of N-(1,3-dimethylbutyl)-N'-phenyl-p-phenylenediamine quinone] which results in increased expression of BTBD2 mRNA (PMID 38574660)
- [N-(1,3-dimethylbutyl)-N'-phenyl-1,4-phenylenediamine results in increased abundance of N-(1,3-dimethylbutyl)-N'-phenyl-p-phenylenediamine quinone] which results in decreased expression of C1QL1 mRNA (PMID 38574660)
- [N-(1,3-dimethylbutyl)-N'-phenyl-1,4-phenylenediamine results in increased abundance of N-(1,3-dimethylbutyl)-N'-phenyl-p-phenylenediamine quinone] which results in increased expression of C3 mRNA (PMID 38574660)
- [N-(1,3-dimethylbutyl)-N'-phenyl-1,4-phenylenediamine results in increased abundance of N-(1,3-dimethylbutyl)-N'-phenyl-p-phenylenediamine quinone] which results in decreased expression of C9ORF72 mRNA (PMID 38574660)
- [N-(1,3-dimethylbutyl)-N'-phenyl-1,4-phenylenediamine results in increased abundance of N-(1,3-dimethylbutyl)-N'-phenyl-p-phenylenediamine quinone] which results in increased expression of CACNA1A mRNA (PMID 38574660)
- [N-(1,3-dimethylbutyl)-N'-phenyl-1,4-phenylenediamine results in increased abundance of N-(1,3-dimethylbutyl)-N'-phenyl-p-phenylenediamine quinone] which results in increased expression of CACNA1H mRNA (PMID 38574660)
- [N-(1,3-dimethylbutyl)-N'-phenyl-1,4-phenylenediamine results in increased abundance of N-(1,3-dimethylbutyl)-N'-phenyl-p-phenylenediamine quinone] which results in decreased expression of CALR4 mRNA (PMID 38574660)
- [N-(1,3-dimethylbutyl)-N'-phenyl-1,4-phenylenediamine results in increased abundance of N-(1,3-dimethylbutyl)-N'-phenyl-p-phenylenediamine quinone] which results in increased expression of CAMK1G mRNA (PMID 38574660)
- [N-(1,3-dimethylbutyl)-N'-phenyl-1,4-phenylenediamine results in increased abundance of N-(1,3-dimethylbutyl)-N'-phenyl-p-phenylenediamine quinone] which results in increased expression of CAMK2B mRNA (PMID 38574660)
- [N-(1,3-dimethylbutyl)-N'-phenyl-1,4-phenylenediamine results in increased abundance of N-(1,3-dimethylbutyl)-N'-phenyl-p-phenylenediamine quinone] which results in increased expression of CAMK2N1 mRNA (PMID 38574660)
- [N-(1,3-dimethylbutyl)-N'-phenyl-1,4-phenylenediamine results in increased abundance of N-(1,3-dimethylbutyl)-N'-phenyl-p-phenylenediamine quinone] which results in decreased expression of CAPN7 mRNA (PMID 38574660)
- [N-(1,3-dimethylbutyl)-N'-phenyl-1,4-phenylenediamine results in increased abundance of N-(1,3-dimethylbutyl)-N'-phenyl-p-phenylenediamine quinone] which results in decreased expression of CASP2 mRNA (PMID 38574660)
- [N-(1,3-dimethylbutyl)-N'-phenyl-1,4-phenylenediamine results in increased abundance of N-(1,3-dimethylbutyl)-N'-phenyl-p-phenylenediamine quinone] which results in decreased expression of CASP8AP2 mRNA (PMID 38574660)
- [N-(1,3-dimethylbutyl)-N'-phenyl-1,4-phenylenediamine results in increased abundance of N-(1,3-dimethylbutyl)-N'-phenyl-p-phenylenediamine quinone] which results in increased expression of CATSPERZ mRNA (PMID 38574660)
